AmtR regulon
Mycobacterium sp. JLS, RegPrecise 3

Biological process: Nitrogen metabolism
Effector: GlnK-AMP, signal transduction protein
Regulator family: TetR
Regulator locus tag: Mjls_1823
Regulog: AmtR - Mycobacteriaceae
Regulator type: Transcription factor
Regulation mode: repressor
Size: 5 genes in 2 operons
Method: comparative genomics reconstruction; positions are relative to the first gene's start codon

Regulated operons:
- amt1-amt2-ucaA-ucaB. Sites: AAAACCTGTCACATGACAGACACA at -116 (score 5.4); GAAAACTGTCAGGTGACAGAAATG at -21 (score 6.2). Genes: amt1 (Mjls_1819): Urea carboxylase-related aminomethyltransferase (EC 2.1.2.10); amt2 (Mjls_1820): Urea carboxylase-related aminomethyltransferase (EC 2.1.2.10); ucaA (Mjls_1821): Urea carboxylase (EC 6.3.4.6); ucaB (Mjls_1822): Allophanate hydrolase (EC 3.5.1.54).
- amtR. Site: CGTTTCTGTCGTGTGACAGAAACC at -67 (score 6.3). Genes: amtR (Mjls_1823): Transcriptional regulator of urea utilization, TetR family.
